KIAA1468-OSBP-RAB11A complex
Homo sapiens, CORUM

Synonyms: RAB11A-RELCH-OSBP complex
Functions: regulation of sterol transport
Purification: coimmunoprecipitation
Reference: PMID 29514919

Subunits (3):
- OSBP (oxysterol binding protein): Oxysterol-binding protein 1
- RAB11A (RAB11A, member RAS oncogene family): Ras-related protein Rab-11A
- RELCH (RAB11 binding and LisH domain, coiled-coil and HEAT repeat containing): RAB11-binding protein RELCH
